Organism: Homo sapiens
Source: GPCRdb, functional category of intercellular communication
Parent category: receptor

Members (2):
- CCKAR, CCKBR

Category: class a rhodopsin peptide cholecystokinin